Curated chemical-gene interactions, Comparative Toxicogenomics Database (part 36 of 37)
Organism: Rattus norvegicus

- the compound affects regulation of cholesterol metabolic process, in Serum (PMID 35887390)
- the compound promotes the reaction [Dietary Fats affects regulation of cholesterol metabolic process], in Blood, Serum (PMID 35945320)
- [the compound results in decreased sex differentiation] which results in decreased regulation of DNA methylation, in Hippocampus (PMID 30001178)
- [the compound results in decreased sex differentiation] which results in decreased regulation of DNA methylation, in Hypothalamus (PMID 30001178)
- the compound affects regulation of DNA-templated transcription, in Testis (PMID 35005817)
- the compound affects regulation of gene expression, in Bone Marrow (PMID 41034487)
- the compound results in decreased regulation of glutathione biosynthetic process, in Liver (PMID 35887390)
- the compound results in increased regulation of inositol 1,4,5-trisphosphate-sensitive calcium-release channel activity, in Heart Ventricles, Muscle Cells (PMID 24140712)
- the compound results in increased regulation of lipoprotein lipid oxidation, in Testis (PMID 39549767)
- Sodium Selenite inhibits the reaction [the compound results in increased regulation of lipoprotein lipid oxidation], in Testis (PMID 39549767)
- the compound results in decreased regulation of lipoprotein metabolic process, in Serum (PMID 28959593)
- the compound affects regulation of long-term synaptic potentiation, in Dentate Gyrus (PMID 28255459)
- the compound results in increased regulation of MAPK cascade, in Cells, Cultured (PMID 24231043)
- the compound results in increased regulation of MAPK cascade, in Hippocampus, Neurons (PMID 24231043)
- Acetylcysteine inhibits the reaction [the compound affects regulation of mitochondrial membrane potential], in Kidney, Mitochondria (PMID 30641872)
- Acetylcysteine inhibits the reaction [the compound affects regulation of mitochondrial membrane potential], in Liver, Mitochondria (PMID 30641872)
- the compound affects regulation of mitochondrial membrane potential, in Heart (PMID 24105817)
- the compound affects regulation of mitochondrial membrane potential, in PC12 Cells (PMID 33582411)
- the compound affects regulation of mitochondrial membrane potential, in Kidney, Mitochondria (PMID 30641872)
- the compound affects regulation of mitochondrial membrane potential, in Liver, Mitochondria (PMID 30641872)
- the compound affects regulation of mitochondrial membrane potential, in Kidney, Cells, Cultured, Mitochondria (PMID 37718616)
- NR4A1 protein inhibits the reaction [the compound affects regulation of mitochondrial membrane potential], in PC12 Cells (PMID 33582411)
- the compound analog results in decreased regulation of mitotic cytokinesis, in Seminiferous Tubules, Stem Cells (PMID 36214340)
- the compound affects regulation of neuron projection development, in Prefrontal Cortex, Neurites (PMID 38750585)
- the compound affects regulation of organ growth, in Heart (PMID 32145629)
- the compound affects regulation of organ growth, in Liver (PMID 32145629)
- [the compound co-treated with 1,2-Dimethylhydrazine] results in increased regulation of plasma lipoprotein particle levels, in Blood, Serum (PMID 39788208)
- [the compound results in decreased sex differentiation] which results in decreased regulation of transcription by RNA polymerase II, in Hippocampus (PMID 30001178)
- [the compound results in decreased sex differentiation] which results in decreased regulation of transcription by RNA polymerase II, in Hypothalamus (PMID 30001178)
- the compound affects [Dietary Fats affects regulation of triglyceride metabolic process], in Blood, Serum (PMID 35945320)
- Acetylcysteine inhibits the reaction [the compound results in increased release of cytochrome c from mitochondria], in Sertoli Cells (PMID 27189055)
- the compound results in increased release of cytochrome c from mitochondria, in Liver (PMID 24768697)
- the compound results in increased release of cytochrome c from mitochondria, in Sertoli Cells (PMID 27189055)
- the compound results in increased release of sequestered calcium ion into cytosol by sarcoplasmic reticulum, in Heart Ventricles, Muscle Cells (PMID 24140712)
- the compound affects respiratory electron transport chain, in Liver (PMID 24768697)
- the compound results in decreased response to estradiol, in Uterus (PMID 26898831)
- the compound results in decreased response to estradiol, in Liver (PMID 32319667)
- the compound affects response to gonadotropin, in Ovary (PMID 28648634)
- [the compound affects response to gonadotropin] which affects the susceptibility to Chorionic Gonadotropin, in Ovary (PMID 28648634)
- [the compound affects response to gonadotropin] which affects the susceptibility to Gonadotropins, Equine, in Ovary (PMID 28648634)
- the compound inhibits the reaction [Estradiol results in decreased response to ischemia], in Liver (PMID 32319667)
- Losartan inhibits the reaction [the compound inhibits the reaction [Estradiol results in decreased response to ischemia]], in Liver (PMID 32319667)
- the compound results in increased response to nutrient, in Cardiovascular System (PMID 31489946)
- [the compound results in increased response to nutrient] which results in increased susceptibility to Dietary Fats, in Cardiovascular System (PMID 31489946)
- the compound results in increased response to odorant, in Corticomedial Nuclear Complex, Neurons (PMID 30185693)
- Ascorbic Acid inhibits the reaction [the compound results in increased response to oxidative stress], in Liver (PMID 12767684)
- the compound results in increased response to oxidative stress, in Liver (PMID 12767684)
- the compound results in increased response to psychosocial stress, in Corticomedial Nuclear Complex, Neurons (PMID 30185693)
- the compound results in increased response to steroid hormone, in Prostate (PMID 30387366)
- [the compound results in increased response to steroid hormone] results in increased susceptibility to [Estradiol co-treated with Testosterone], in Prostate (PMID 30387366)
- [the compound analog affects response to stress] which results in increased abundance of Iron, in Serum (PMID 35427877)
- [the compound analog affects response to stress] which results in increased abundance of Iron, in Testis (PMID 35427877)
- the compound results in increased RNA methylation, in Brain, Hippocampus, Neurons, Cells, Cultured (PMID 37495067)
- METTL3 protein promotes the reaction [the compound results in increased RNA methylation], in Brain, Hippocampus, Neurons, Cells, Cultured (PMID 37495067)
- the compound results in increased S-adenosylmethionine biosynthetic process, in Liver (PMID 24449424)
- the compound affects sarcoplasmic reticulum calcium ion transport, in Myocytes, Cardiac (PMID 24569941)
- ESR2 protein promotes the reaction [the compound affects sarcoplasmic reticulum calcium ion transport], in Myocytes, Cardiac (PMID 24569941)
- the compound results in increased secretion, in Prostate (PMID 32753632)
- the compound affects seminiferous tubule development, in Seminiferous Tubules, Epithelial Cells (PMID 35700937)
- [the compound co-treated with Estradiol] affects seminiferous tubule development, in Seminiferous Tubules, Epithelial Cells (PMID 35700937)
- the compound results in decreased seminiferous tubule development, in Testis, Seminiferous Tubules (PMID 39549767)
- Sodium Selenite inhibits the reaction [the compound results in decreased seminiferous tubule development], in Testis, Seminiferous Tubules (PMID 39549767)
- the compound affects sensory perception of pain (PMID 24189132)
- astragaloside A affects the reaction [[the compound affects serotonin metabolic process] which results in decreased abundance of Serotonin], in Hippocampus (PMID 33666843)
- astragaloside A affects the reaction [[the compound affects serotonin metabolic process] which results in increased abundance of Serotonin], in Prefrontal Cortex (PMID 33666843)
- astragaloside A inhibits the reaction [[the compound affects serotonin metabolic process] which results in increased abundance of Serotonin], in Corpus Striatum (PMID 33666843)
- the compound affects serotonin metabolic process, in Hippocampus (PMID 33666843, 39617347)
- the compound affects serotonin metabolic process, in Prefrontal Cortex (PMID 33666843, 39617347)
- the compound affects serotonin metabolic process, in Corpus Striatum (PMID 33666843)
- [the compound affects serotonin metabolic process] which affects the abundance of Serotonin, in Brain (PMID 34505250)
- [the compound affects serotonin metabolic process] which results in decreased abundance of Serotonin, in Hippocampus (PMID 33666843, 39617347)
- [the compound affects serotonin metabolic process] which results in increased abundance of Serotonin, in Prefrontal Cortex (PMID 33666843, 39617347)
- [the compound affects serotonin metabolic process] which results in increased abundance of Serotonin, in Corpus Striatum (PMID 33666843)
- Grape Seed Proanthocyanidins inhibits the reaction [[the compound affects serotonin metabolic process] which affects the abundance of Serotonin], in Brain (PMID 34505250)
- Saponins affects the reaction [[the compound affects serotonin metabolic process] which results in decreased abundance of Serotonin], in Hippocampus (PMID 33666843)
- Saponins affects the reaction [[the compound affects serotonin metabolic process] which results in increased abundance of Serotonin], in Prefrontal Cortex (PMID 33666843)
- the compound results in decreased sex differentiation, in Hippocampus (PMID 30001178)
- the compound results in decreased sex differentiation, in Hypothalamus (PMID 30001178)
- astragaloside A inhibits the reaction [the compound results in decreased social behavior] (PMID 33666843)
- the compound affects social behavior, in Prefrontal Cortex (PMID 30761779)
- the compound results in decreased social behavior (PMID 30580332, 33666843)
- Saponins affects the reaction [the compound results in decreased social behavior] (PMID 33666843)
- the compound affects spermatogenesis, in Epididymis (PMID 36864339)
- the compound analog results in decreased spermatogenesis, in Testis (PMID 35810996)
- [the compound co-treated with 4-nonylphenol] results in decreased spermatogenesis, in Testis (PMID 30228064)
- the compound results in decreased spermatogenesis, in Testis (PMID 25575453, 29940534)
- the compound results in decreased spermatogenesis, in Epididymis (PMID 27539358, 30755151)
- the compound results in decreased spermatogenesis, in Epididymis, Spermatozoa (PMID 37915476, 38513920)
- the compound results in decreased spermatogenesis, in Testis, Seminiferous Tubules, Spermatogonia (PMID 39549767)
- [Dietary Fats co-treated with the compound] affects spermatogenesis, in Spermatozoa (PMID 34684636)
- Sodium Selenite inhibits the reaction [the compound results in decreased spermatogenesis], in Testis, Seminiferous Tubules, Spermatogonia (PMID 39549767)
- the compound results in decreased sperm motility, in Epididymis (PMID 30755151)
- the compound results in decreased sperm motility, in Spermatozoa (PMID 35465754)
- the compound results in decreased sperm motility, in Epididymis, Spermatozoa (PMID 38513920)
- the compound results in decreased sperm motility (PMID 37915476)
- the compound results in decreased sperm motility, in Testis, Spermatozoa (PMID 37105472, 37682394, 39549767)
- cyanidin-3-O-beta-glucopyranoside inhibits the reaction [the compound results in decreased sperm motility], in Testis, Spermatozoa (PMID 37105472)
- Fluvastatin inhibits the reaction [the compound results in decreased sperm motility], in Spermatozoa (PMID 35465754)
- Fluvastatin promotes the reaction [taxifolin inhibits the reaction [the compound results in decreased sperm motility]], in Spermatozoa (PMID 35465754)
- p-coumaric acid inhibits the reaction [the compound results in decreased sperm motility], in Epididymis, Spermatozoa (PMID 38513920)
- protocatechuic acid inhibits the reaction [the compound results in decreased sperm motility], in Testis, Spermatozoa (PMID 37105472)
- Sodium Selenite inhibits the reaction [the compound results in decreased sperm motility], in Testis, Spermatozoa (PMID 39549767)
- taxifolin inhibits the reaction [the compound results in decreased sperm motility], in Spermatozoa (PMID 35465754)
- taxifolin promotes the reaction [Fluvastatin inhibits the reaction [the compound results in decreased sperm motility]], in Spermatozoa (PMID 35465754)
- Zinc Oxide inhibits the reaction [the compound results in decreased sperm motility], in Testis, Spermatozoa (PMID 37682394)
- [the compound affects sphingolipid metabolic process] which affects the abundance of Sphingolipids, in Liver (PMID 33243495)
- the compound results in decreased steroid hydroxylase activity, in Liver, Microsomes (PMID 10879814)
- the compound results in decreased steroid hydroxylase activity, in Liver (PMID 9708877)
- the compound promotes the reaction [NG-Nitroarginine Methyl Ester results in decreased succinate dehydrogenase activity], in Kidney (PMID 37718616)
- the compound results in decreased succinate dehydrogenase (ubiquinone) activity, in Testis (PMID 22623521)
- the compound results in decreased succinate dehydrogenase (ubiquinone) activity, in Liver, Mitochondria (PMID 26450347)
- the compound results in decreased succinate dehydrogenase (ubiquinone) activity, in Heart (PMID 24105817)
- Thioctic Acid inhibits the reaction [the compound results in decreased succinate dehydrogenase (ubiquinone) activity], in Testis (PMID 22623521)
- the compound promotes the reaction [[NG-Nitroarginine Methyl Ester results in increased superoxide anion generation] which results in increased abundance of Superoxides], in Kidney (PMID 37718616)
- the compound results in increased superoxide anion generation, in Liver, Mitochondria (PMID 26450347)
- the compound results in increased superoxide anion generation, in Kidney, Cells, Cultured (PMID 37718616)
- [the compound results in increased superoxide anion generation] which results in increased abundance of Superoxides, in Kidney, Cells, Cultured (PMID 37718616)
- [Diethylhexyl Phthalate co-treated with Dibutyl Phthalate co-treated with the compound] affects superoxide anion generation, in Thymus Gland (PMID 34793900)
- [[Diethylhexyl Phthalate co-treated with Dibutyl Phthalate co-treated with the compound] affects superoxide anion generation] which results in increased abundance of Superoxides, in Thymus Gland (PMID 34793900)
- 18alpha-glycyrrhetinic acid inhibits the reaction [the compound results in decreased superoxide dismutase activity], in Liver (PMID 39722417)
- 18alpha-glycyrrhetinic acid inhibits the reaction [the compound results in decreased superoxide dismutase activity], in Kidney (PMID 39722417)
- Acetylcysteine inhibits the reaction [the compound results in decreased superoxide dismutase activity], in Kidney (PMID 30641872)
- Acetylcysteine inhibits the reaction [the compound results in decreased superoxide dismutase activity], in Liver (PMID 30641872)
- the compound analog results in increased superoxide dismutase activity, in Uterus (PMID 33582552)
- the compound inhibits the reaction [Dietary Fats results in decreased superoxide dismutase activity], in Leydig Cells (PMID 24472609)
- the compound promotes the reaction [Dietary Fats results in decreased superoxide dismutase activity], in Liver (PMID 25112833)
- the compound promotes the reaction [NG-Nitroarginine Methyl Ester results in decreased superoxide dismutase activity], in Kidney (PMID 37718616)
- the compound results in decreased superoxide dismutase activity, in Liver (PMID 25112833, 30641872, 30997025)
- the compound results in decreased superoxide dismutase activity, in Testis (PMID 22623521, 23024759, 30997025)
- the compound results in decreased superoxide dismutase activity, in Liver, Mitochondria (PMID 26450347)
- the compound results in decreased superoxide dismutase activity, in Cerebrum (PMID 25454643)
- the compound results in decreased superoxide dismutase activity, in Lung (PMID 28285737, 30997025, 38027817)
- the compound results in decreased superoxide dismutase activity, in Ovary (PMID 31424294)
- the compound results in decreased superoxide dismutase activity, in Erythrocytes (PMID 30997025)
- the compound results in decreased superoxide dismutase activity, in Brain (PMID 30997025)
- the compound results in decreased superoxide dismutase activity, in Heart (PMID 30997025, 38348715)
- the compound results in decreased superoxide dismutase activity, in Kidney (PMID 30641872, 30997025, 39722417)
- the compound results in increased superoxide dismutase activity, in Ovary (PMID 33967032)
- the compound results in increased superoxide dismutase activity, in Hippocampus (PMID 37843661)
- the compound results in increased superoxide dismutase activity, in Cerebral Cortex (PMID 37843661)
- [boric acid results in increased abundance of Boron] inhibits the reaction [the compound results in decreased superoxide dismutase activity], in Erythrocytes (PMID 30997025)
- [boric acid results in increased abundance of Boron] inhibits the reaction [the compound results in decreased superoxide dismutase activity], in Lung (PMID 30997025)
- [boric acid results in increased abundance of Boron] inhibits the reaction [the compound results in decreased superoxide dismutase activity], in Liver (PMID 30997025)
- [boric acid results in increased abundance of Boron] inhibits the reaction [the compound results in decreased superoxide dismutase activity], in Brain (PMID 30997025)
- [boric acid results in increased abundance of Boron] inhibits the reaction [the compound results in decreased superoxide dismutase activity], in Testis (PMID 30997025)
- [boric acid results in increased abundance of Boron] inhibits the reaction [the compound results in decreased superoxide dismutase activity], in Heart (PMID 30997025)
- [boric acid results in increased abundance of Boron] inhibits the reaction [the compound results in decreased superoxide dismutase activity], in Kidney (PMID 30997025)
- Captopril inhibits the reaction [the compound results in decreased superoxide dismutase activity], in Lung (PMID 38027817)
- cyanidin-3-O-beta-glucopyranoside inhibits the reaction [the compound results in decreased superoxide dismutase activity], in Liver (PMID 36597173)
- [Dibutyl Phthalate co-treated with the compound co-treated with Diethylhexyl Phthalate] results in decreased superoxide dismutase activity, in Pancreas (PMID 34097988)
- Dietary Fats promotes the reaction [the compound results in decreased superoxide dismutase activity], in Liver (PMID 25112833)
- [Diethylhexyl Phthalate co-treated with Dibutyl Phthalate co-treated with the compound] results in decreased superoxide dismutase activity, in Lung (PMID 34793900)
- Glycyrrhetinic Acid inhibits the reaction [the compound results in decreased superoxide dismutase activity], in Heart (PMID 38348715)
- [icatibant co-treated with Captopril] inhibits the reaction [the compound results in decreased superoxide dismutase activity], in Lung (PMID 38027817)
- Losartan inhibits the reaction [the compound results in decreased superoxide dismutase activity], in Lung (PMID 38027817)
- p-coumaric acid inhibits the reaction [the compound results in decreased superoxide dismutase activity], in Testis (PMID 38513920)
- Resveratrol analog inhibits the reaction [the compound results in decreased superoxide dismutase activity], in Liver (PMID 34067838)
- Sodium Selenite inhibits the reaction [the compound results in decreased superoxide dismutase activity], in Lung (PMID 28285737)
- Thioctic Acid inhibits the reaction [the compound results in decreased superoxide dismutase activity], in Testis (PMID 22623521)
- the compound affects synapse assembly, in Hippocampus (PMID 24820113)
- the compound results in increased T cell antigen processing and presentation (PMID 32810514)
- naringin inhibits the reaction [the compound results in increased T cell antigen processing and presentation] (PMID 32810514)
- naringin inhibits the reaction [[NG-Nitroarginine Methyl Ester co-treated with the compound] results in increased T cell antigen processing and presentation] (PMID 32810514)
- [NG-Nitroarginine Methyl Ester co-treated with the compound] results in increased T cell antigen processing and presentation (PMID 32810514)
- the compound affects testosterone biosynthetic process, in Serum (PMID 24305612, 35429613, 35465754)
- the compound affects testosterone biosynthetic process, in Prostate (PMID 23984391)
- the compound affects testosterone biosynthetic process, in Heart, Blood (PMID 33967032)
- [the compound affects testosterone biosynthetic process] which results in decreased abundance of Testosterone, in Serum (PMID 35465754, 36864339, 37915476)
- [the compound affects testosterone biosynthetic process] which results in increased abundance of Testosterone, in Heart, Blood (PMID 33967032)
- [the compound affects testosterone biosynthetic process] which results in increased abundance of Testosterone, in Serum (PMID 35429613)
- the compound analog results in decreased testosterone biosynthetic process, in Leydig Cells (PMID 35427877)
- [the compound co-treated with Streptozocin] affects testosterone biosynthetic process, in Serum (PMID 35187753)
- [[the compound co-treated with Streptozocin] affects testosterone biosynthetic process] which results in decreased abundance of Testosterone, in Serum (PMID 35187753)
- the compound results in decreased testosterone biosynthetic process, in Serum (PMID 27296223, 28739533, 30557795)
- the compound results in decreased testosterone biosynthetic process, in Plasma (PMID 29501275)
- the compound results in increased testosterone biosynthetic process, in Serum (PMID 24134786, 28641706)
- the compound results in increased testosterone biosynthetic process, in Plasma (PMID 31424294)
- [Diethylhexyl Phthalate co-treated with the compound co-treated with Diethylhexyl Phthalate] results in decreased testosterone biosynthetic process, in Serum (PMID 31979393)
- Fluvastatin inhibits the reaction [[the compound affects testosterone biosynthetic process] which results in decreased abundance of Testosterone], in Serum (PMID 35465754)
- Fluvastatin promotes the reaction [taxifolin inhibits the reaction [[the compound affects testosterone biosynthetic process] which results in decreased abundance of Testosterone]], in Serum (PMID 35465754)
- p-coumaric acid inhibits the reaction [[the compound affects testosterone biosynthetic process] which results in decreased abundance of Testosterone], in Serum (PMID 38513920)
- taxifolin inhibits the reaction [[the compound affects testosterone biosynthetic process] which results in decreased abundance of Testosterone], in Serum (PMID 35465754)
- taxifolin promotes the reaction [Fluvastatin inhibits the reaction [[the compound affects testosterone biosynthetic process] which results in decreased abundance of Testosterone]], in Serum (PMID 35465754)
- the compound results in decreased testosterone dehydrogenase [NAD(P)] activity, in Placenta, Microsomes (PMID 39313105)
- the compound results in decreased testosterone dehydrogenase [NAD(P)] activity, in Testis (PMID 39549767)
- Sodium Selenite inhibits the reaction [the compound results in decreased testosterone dehydrogenase [NAD(P)] activity], in Testis (PMID 39549767)
- the compound analog results in decreased testosterone secretion, in Leydig Cells (PMID 35427877)
- the compound results in increased testosterone secretion, in Serum (PMID 30755151)
- ferrostatin-1 inhibits the reaction [the compound analog results in decreased testosterone secretion], in Leydig Cells (PMID 35427877)
- the compound affects thigmotaxis (PMID 35560535)
- the compound results in decreased thyroid hormone generation, in Serum (PMID 30761779, 31979393)
- the compound results in decreased thyroid hormone generation, in Hippocampus (PMID 30761779)
- the compound results in decreased thyroid hormone generation, in Prefrontal Cortex (PMID 30761779)
- [the compound results in decreased thyroid hormone generation] which results in decreased abundance of Thyroxine, in Serum (PMID 30761779)
- [the compound results in decreased thyroid hormone generation] which results in decreased abundance of Triiodothyronine, in Hippocampus (PMID 30761779)
- [the compound results in decreased thyroid hormone generation] which results in decreased abundance of Triiodothyronine, in Prefrontal Cortex (PMID 30761779)
- [Diethylhexyl Phthalate co-treated with the compound co-treated with Diethylhexyl Phthalate] results in increased thyroid hormone generation, in Serum (PMID 31979393)
- the compound affects thyroid hormone metabolic process, in Serum (PMID 37915476)
- [the compound affects thyroid hormone metabolic process] which results in decreased abundance of Thyroxine, in Serum (PMID 37915476)
- [the compound affects thyroid hormone metabolic process] which results in decreased abundance of Triiodothyronine, in Serum (PMID 37915476)
- the compound results in increased triglyceride biosynthetic process, in Plasma (PMID 28657538, 30997025)
- the compound results in increased triglyceride biosynthetic process, in Serum (PMID 28689058, 31979393)
- [boric acid results in increased abundance of Boron] inhibits the reaction [the compound results in increased triglyceride biosynthetic process], in Plasma (PMID 30997025)
- crocin inhibits the reaction [the compound results in increased triglyceride biosynthetic process], in Serum (PMID 28689058)
- [the compound affects triglyceride homeostasis] which results in decreased abundance of Triglycerides, in Liver (PMID 33243495)
- [the compound affects triglyceride homeostasis] which results in increased abundance of Triglycerides, in Serum (PMID 33315269, 34505250, 36137816)
- [the compound affects triglyceride homeostasis] which results in increased abundance of Triglycerides, in Liver (PMID 36137816)
- the compound results in decreased triglyceride homeostasis, in Serum (PMID 28959593, 32339907)
- the compound results in decreased triglyceride homeostasis, in Blood (PMID 30057697)
- [the compound results in decreased triglyceride homeostasis] which results in increased abundance of Triglycerides, in Serum (PMID 28959593, 32339907)
- [the compound results in decreased triglyceride homeostasis] which results in increased abundance of Triglycerides, in Blood (PMID 30057697)
- Nigella sativa oil inhibits the reaction [[the compound affects triglyceride homeostasis] which results in increased abundance of Triglycerides], in Serum (PMID 33315269)
- [Sodium Selenite co-treated with alpha-Tocopherol] inhibits the reaction [the compound results in decreased triglyceride homeostasis], in Blood (PMID 30057697)
- [Sodium Selenite co-treated with alpha-Tocopherol] inhibits the reaction [[the compound results in decreased triglyceride homeostasis] which results in increased abundance of Triglycerides], in Blood (PMID 30057697)
- thymoquinone inhibits the reaction [[the compound affects triglyceride homeostasis] which results in increased abundance of Triglycerides], in Serum (PMID 33315269)
- the compound affects triglyceride metabolic process, in Liver (PMID 24768697, 31551937, 34165232)
- the compound affects triglyceride metabolic process, in Serum (PMID 31551937, 31661889, 34165232)
- the compound affects triglyceride metabolic process, in Plasma (PMID 34067838)
- the compound affects triglyceride metabolic process, in Fetus, Heart (PMID 36291063)
- [the compound affects triglyceride metabolic process] which results in increased abundance of Triglycerides, in Liver (PMID 31551937, 34165232, 35890622)
- [the compound affects triglyceride metabolic process] which results in increased abundance of Triglycerides, in Serum (PMID 31551937, 31661889, 34165232)
- [the compound affects triglyceride metabolic process] which results in increased abundance of Triglycerides, in Plasma (PMID 34067838)
- [the compound affects triglyceride metabolic process] which results in increased abundance of Triglycerides, in Fetus, Heart (PMID 36291063)
- the compound promotes the reaction [[Fructose affects triglyceride metabolic process] which results in increased abundance of Triglycerides], in Serum (PMID 31661889)
- cyanidin-3-O-beta-glucopyranoside inhibits the reaction [[the compound affects triglyceride metabolic process] which results in increased abundance of Triglycerides], in Liver (PMID 36597173)
- Fructose promotes the reaction [[the compound affects triglyceride metabolic process] which results in increased abundance of Triglycerides], in Serum (PMID 31661889)
- lithospermate B inhibits the reaction [[the compound affects triglyceride metabolic process] which results in increased abundance of Triglycerides], in Serum (PMID 34165232)
- lithospermate B inhibits the reaction [[the compound affects triglyceride metabolic process] which results in increased abundance of Triglycerides], in Liver (PMID 34165232)
- Resveratrol inhibits the reaction [[the compound affects triglyceride metabolic process] which results in increased abundance of Triglycerides], in Plasma (PMID 34067838)
- Resveratrol inhibits the reaction [[the compound affects triglyceride metabolic process] which results in increased abundance of Triglycerides], in Serum (PMID 37570835)
- the compound affects urate metabolic process, in Serum (PMID 31091348)
- [the compound affects urate metabolic process] which results in increased abundance of Uric Acid, in Serum (PMID 31091348)
- Luteolin inhibits the reaction [[the compound affects urate metabolic process] which results in increased abundance of Uric Acid], in Serum (PMID 31091348)
- 18alpha-glycyrrhetinic acid inhibits the reaction [[the compound affects urea metabolic process] which results in increased abundance of Urea], in Serum (PMID 39722417)

Compound: bisphenol A (MeSH C006780)
